# DHFR-TS (THY-1, UniProt Q05762)

Organism: Arabidopsis thaliana
EC: 1.5.1.3; 2.1.1.45

## Reactions catalysed
7,8-dihydrofolate monoglutamate + NADPH + Hydrogen Ion => Tetrahydrofolate + NADP
dUMP + 5,10-methylene-tetrahydrofolate => 5-Thymidylic acid + a 7,8-dihydrofolate

## Function
Dihydrofolate reductase-thymidylate synthase (DHFR-TS) is a bifunctional enzyme in the mitochondrial matrix that catalyzes the final reaction in folate biosynthesis pathway. The DHFR domain reduces dihydrofolate to tetrahydrofolate. The TS domain catalyzes a reaction in deoxyribonucleotide biosynthesis (the conversion of dUMP into dTMP). In Arabidopsis thaliana, DHFR-TS is encoded by two different genes (THY-1, THY-2).